S-adenosyl-L-methionine cycle II
GO-CAM causal activity model. Organism: Saccharomyces cerevisiae S288C.
Gene products: MET6, SAH1, SAM1, SAM2

Activities:
1. adenosylhomocysteinase activity, enabled by SAH1 [automatically integrated combinatorial: GO_REF:0000123]
   water + S-adenosyl-L-homocysteine zwitterion => adenosine + L-homocysteine zwitterion [GO_REF:0000123]
   occurs in: cytosol [GO_REF:0000123]
   part of: L-methionine cycle [GO_REF:0000123]
   provides input for step 2 (MET6 5-methyltetrahydropteroyltriglutamate-homocysteine S-methyltransferase activity) [automatically integrated combinatorial: GO_REF:0000123]
2. 5-methyltetrahydropteroyltriglutamate-homocysteine S-methyltransferase activity, enabled by MET6 [automatically integrated combinatorial: GO_REF:0000123]
   L-homocysteine zwitterion + 5-methyltetrahydropteroyltri-L-glutamate(4-) => L-methionine zwitterion + tetrahydropteroyltri-L-glutamate(4-) [GO_REF:0000123]
   occurs in: cytosol [GO_REF:0000123]
   part of: L-methionine cycle [GO_REF:0000123]
   provides input for step 4 (SAM1 methionine adenosyltransferase activity) [automatically integrated combinatorial: GO_REF:0000123]; step 3 (SAM2 methionine adenosyltransferase activity) [automatically integrated combinatorial: GO_REF:0000123]
3. methionine adenosyltransferase activity, enabled by SAM2 [automatically integrated combinatorial: GO_REF:0000123]
   L-methionine zwitterion + ATP(4-) + water => S-adenosyl-L-methionine zwitterion + diphosphoric acid + hydrogenphosphate [GO_REF:0000123]
   occurs in: cytosol [GO_REF:0000123]
   part of: L-methionine cycle
4. methionine adenosyltransferase activity, enabled by SAM1 [automatically integrated combinatorial: GO_REF:0000123]
   water + ATP(4-) + L-methionine zwitterion => diphosphoric acid + hydrogenphosphate + S-adenosyl-L-methionine zwitterion [GO_REF:0000123]
   occurs in: cytosol [GO_REF:0000123]
   part of: L-methionine cycle [GO_REF:0000123]
5. S-methyltransferase activity
   R-H + S-adenosyl-L-methionine zwitterion => hydron + S-adenosyl-L-homocysteine zwitterion + chemical entity [GO_REF:0000123]
   occurs in: cytosol [GO_REF:0000123]
   part of: L-methionine cycle [GO_REF:0000123]